MNXR193361: fatty-acyl-CoA synthase system

Reaction: a (2E)-icos-2-enoyl-[acp domain within a fatty acid synthase] + H(+) + NADPH = an icosanoyl-[acp domain within a fatty acid synthase] + NADP(+)
Mass and charge balanced.
EC numbers: 2.3.1.86 (fatty-acyl-CoA synthase system)

The same reaction in each source database:
- MetaCyc RXN-21722: an icosanoyl-[acp domain within a fatty acid synthase] + NADP+ <= a (2E)-icos-2-enoyl-[acp domain within a fatty acid synthase] + NADPH + H+
